EC 2.5.1.43: nicotianamine synthase (BRENDA) (part 3 of 3)
Reaction: 3 S-adenosyl-L-methionine = 3 S-methyl-5'-thioadenosine + nicotianamine

Purification:
- recombinant, His-tagged protein; Methanothermobacter thermautotrophicus [Dreyfus 2008]

Application:
- agriculture (increasing the nicotianamine concentration of sweet potato by overexpression of the enzyme (HvNAS1) can significantly improve agricultural productivity and energy source. The transgenic sweet potato contains increased levels of Fe, Zn and nicotianamine, in the leaves); Hordeum vulgare [Nozoye 2017]
- agriculture (rice nicotinamine synthase 2 expression improves dietary iron and zinc levels in wheat. Wheat lines expressing rice nicotianamine synthase 2 (OsNAS2) and bean FERRITIN (PvFERRITIN) as single genes as well as in combination are devekopedgenes. Wheat lines expressing OsNAS2 greatly surpass the HarvestPlus recommended target level of 30% dietary estimated average requirement for iron, and 40 % of EAR for zinc, with lines containing 0.0931 mg/g of iron and 0.1406 mg/g of zinc in the grains. These wheat lines with dietary significant levels of iron and zinc represent useful germplasm for breeding new wheat varieties that can reduce micronutrient deficiencies in affected populations); Oryza sativa Japonica Group [Singh 2017]
- agriculture (the 21 Triticum aestivum nicotianamine synthase genes represent a valuable resource for plant breeders working to improve the growth, yield and nutritional value of bread wheat. Iron toxicity often occurs when wheat plants are cultivated under waterlogged conditions, while Fe deficiency can occur in plants grown on calcareous soil. These abiotic stresses frequently lead to early leaf senescence and negatively impact on grain yield and quality. Altered expression of specific Triticum aestivum nicotianamine synthase genes can either increase or suppress the Fe deficiency response and thereby facilitate the development of bread wheat cultivars adapted to Fe-rich or Fe-poor growth conditions. Increased activity of Triticum aestivum nicotianamine synthase genes with expression within the wheat varieties containing enhanced concentrations of bioavailable grain Fe); Triticum aestivum [Bonneau 2016]
- agriculture (the nicotianamine synthase gene may be a suitable candidate for making a transgenic plant tolerant to Fe-deficiency); Hordeum vulgare [Higuchi 1996]

Names used:
- AtNAS; Arabidopsis thaliana [Wirth 2009]
- AtNAS1; Arabidopsis thaliana [Hakoyama 2009]
- AtNAS2; Arabidopsis thaliana [Hakoyama 2009]
- AtNAS3; Arabidopsis thaliana [Hakoyama 2009]
- AtNAS4; Arabidopsis thaliana [Hakoyama 2009, Koen 2013]
- HvNAS1; Hordeum vulgare [Usuda 2009, Hakoyama 2009, Ito 2009, Nozoye 2017]
- HvNAS2; Hordeum vulgare [Hakoyama 2009]
- HvNAS3; Hordeum vulgare [Hakoyama 2009]
- HvNAS4; Hordeum vulgare [Hakoyama 2009]
- HvNAS6; Hordeum vulgare [Hakoyama 2009]
- HvNAS8; Hordeum vulgare [Hakoyama 2009]
- HvNAS9; Hordeum vulgare [Hakoyama 2009]
- LeNAS; Solanum lycopersicum [Hakoyama 2009]
- LjNAS1; Lotus japonicus [Hakoyama 2009]
- LjNAS2; Lotus japonicus [Hakoyama 2009]
- MtNAS; Medicago truncatula, Methanothermobacter thermautotrophicus [Hakoyama 2009, Dreyfus 2009]
- MxNAS2; Malus baccata [Yang 2015]
- NA synthase; Oryza sativa [Inoue 2003]
- NA synthase 2; Oryza sativa [Nozoye 2014a, Nozoye 2014b]
- NAS; Oryza sativa, Neurospora crassa, Hordeum vulgare, Arabidopsis thaliana, Lotus japonicus, Methanothermobacter thermautotrophicus, Zea mays, Triticum monococcum subsp. monococcum [Inoue 2003, Trampczynska 2006, Perovic 2007, Douchkov 2005, Zhang 2008, Wirth 2009, Usuda 2009, Hakoyama 2009, Dreyfus 2009, Lee 2009, Ito 2009, Dreyfus 2011, Zhou 2013, Du 2018]
- NAS1 (Arabidopsis thaliana contains four NAS genes); Arabidopsis thaliana [Klatte 2009]
- NAS2; Oryza sativa, Medicago truncatula [Nozoye 2014a, Escudero 2019]
- NAS2 (Arabidopsis thaliana contains four NAS genes); Arabidopsis thaliana [Klatte 2009]
- NAS3; Populus tremuloides [Czajka 2018]
- NAS3 (Arabidopsis thaliana contains four NAS genes); Arabidopsis thaliana [Klatte 2009]
- NAS4 (Arabidopsis thaliana contains four NAS genes); Arabidopsis thaliana [Klatte 2009]
- NASHOR1; Hordeum vulgare [Perovic 2007, Zhang 2008]
- NASHOR2; Hordeum vulgare [Perovic 2007]
- nicotianamine synthase; Hordeum vulgare, Arabidopsis thaliana, Oryza sativa, Zea mays, Oryza sativa Indica Group, Lotus japonicus, Solanum lycopersicum, Medicago truncatula, Methanothermobacter thermautotrophicus [Zhang 2008, Wirth 2009, Usuda 2009, Klatte 2009, Hakoyama 2009, Dreyfus 2009, Lee 2009, Ito 2009]
- nicotianamine synthase 1; Oryza sativa, Hordeum vulgare [Lee 2017, Nozoye 2017]
- nicotianamine synthase 2; Oryza sativa, Medicago truncatula, Oryza sativa Japonica Group [Lee 2012, Lee 2011, Nozoye 2014a, Escudero 2019, Lee 2017, Singh 2017]
- nicotianamine synthase 4; Arabidopsis thaliana [Koen 2013]
- OsNA S2; Oryza sativa [Nozoye 2014b]
- OsNAS1; Oryza sativa Indica Group, Oryza sativa [Hakoyama 2009, Ito 2009, Lee 2017]
- OsNAS2; Oryza sativa Indica Group, Oryza sativa, Oryza sativa Japonica Group [Hakoyama 2009, Lee 2012, Lee 2011, Lee 2017, Singh 2017]
- OsNAS3; Oryza sativa Indica Group, Oryza sativa [Hakoyama 2009, Lee 2009, Aung 2019]
- TaNAS1; Triticum aestivum [Zhao 2019]
- TaNAS1-A; Triticum aestivum [Bonneau 2016]
- TaNAS1-B; Triticum aestivum [Bonneau 2016]
- TaNAS2; Triticum aestivum [Zhao 2019]
- TaNAS2-A; Triticum aestivum [Bonneau 2016]
- TaNAS2-D1; Triticum aestivum [Bonneau 2016]
- TaNAS2-D2; Triticum aestivum [Bonneau 2016]
- TaNAS3-A; Triticum aestivum [Bonneau 2016]
- TaNAS3-B; Triticum aestivum [Bonneau 2016]
- TaNAS4-A; Triticum aestivum [Bonneau 2016]
- TaNAS4-D; Triticum aestivum [Bonneau 2016]
- TaNAS4-U; Triticum aestivum [Bonneau 2016]
- TaNAS5-B; Triticum aestivum [Bonneau 2016]
- TaNAS6-A; Triticum aestivum [Bonneau 2016]
- TaNAS6-B; Triticum aestivum [Bonneau 2016]
- TaNAS6-D; Triticum aestivum [Bonneau 2016]
- TaNAS7-A1; Triticum aestivum [Bonneau 2016]
- TaNAS7-A2; Triticum aestivum [Bonneau 2016]
- TaNAS7-D; Triticum aestivum [Bonneau 2016]
- TaNAS9-A; Triticum aestivum [Bonneau 2016]
- TaNAS9-B; Triticum aestivum [Bonneau 2016]
- TaNAS9-D; Triticum aestivum [Bonneau 2016]
- TmNAS; Triticum monococcum subsp. monococcum [Du 2018]
- TmNAS1; Triticum monococcum subsp. monococcum [Du 2018]
- TmNAS2; Triticum monococcum subsp. monococcum [Du 2018]
- TmNAS3; Triticum monococcum subsp. monococcum [Du 2018]
- TmNAS4; Triticum monococcum subsp. monococcum [Du 2018]
- TmNAS5; Triticum monococcum subsp. monococcum [Du 2018]
- TmNAS6; Triticum monococcum subsp. monococcum [Du 2018]
- TmNAS7; Triticum monococcum subsp. monococcum [Du 2018]
- TmNAS8; Triticum monococcum subsp. monococcum [Du 2018]
- ZmNAS1; Zea mays [Hakoyama 2009, Zhou 2013]
- ZmNAS10; Zea mays [Zhou 2013]
- ZmNAS1;1; Zea mays [Nozoye 2014b]
- ZmNAS1;2; Zea mays [Nozoye 2014b]
- ZmNAS2; Zea mays [Zhou 2013]
- ZmNAS2;1; Zea mays [Nozoye 2014b]
- ZmNAS2;2; Zea mays [Nozoye 2014b]
- ZmNAS3; Zea mays [Hakoyama 2009, Zhou 2013, Nozoye 2014b]
- ZmNAS4; Zea mays [Zhou 2013, Nozoye 2014b]
- ZmNAS5; Zea mays [Zhou 2013, Nozoye 2014b]
- ZmNAS6; Zea mays [Zhou 2013]
- ZmNAS6;1; Zea mays [Nozoye 2014b]
- ZmNAS6;2; Zea mays [Nozoye 2014b]
- ZmNAS7; Zea mays [Zhou 2013]
- ZmNAS8; Zea mays [Zhou 2013]
- ZmNAS9; Zea mays [Zhou 2013]

References:
[Higuchi 1996] Higuchi, K.; Kanazawa, K.; Nishizawa, N.K.; Mori, S. The role of nicotianamine synthase in response to Fe nutrition status in Gramineae (1996), Plant Soil, 178, 171-177.
[Inoue 2003] Inoue, H.; Higuchi, K.; Takahashi, M.; Nakanishi, H.; Mori, S.; Nishizawa, N.K. Three rice nicotianamine synthase genes, OsNAS1, OsNAS2, and OsNAS3 are expressed in cells involved in long-distance transport of iron and differentially regulated by iron (2003), Plant J., 36, 366-381.
[Trampczynska 2006] Trampczynska, A.; Boettcher, C.; Clemens, S. The transition metal chelator nicotianamine is synthesized by filamentous fungi (2006), FEBS Lett., 580, 3173-3178.
[Perovic 2007] Perovic, D.; Tiffin, P.; Douchkov, D.; Baeumlein, H.; Graner, A. An integrated approach for the comparative analysis of a multigene family: the nicotianamine synthase genes of barley (2007), Funct. Integr. Genomics, 7, 169-179.
[Douchkov 2005] Douchkov, D.; Gryczka, C.; Stephan, U.W.; Hell, R.; Baeumlein, H. Ectopic expression of nicotianamine synthase genes results in improved iron accumulation and increased nickel tolerance in transgenic tobacco (2005), Plant Cell Environ., 28, 365-374.
[Dreyfus 2008] Dreyfus, C.; Pignol, D.; Arnoux, P. Expression, purification, crystallization and preliminary X-ray analysis of an archaeal protein homologous to plant nicotianamine synthase (2008), Acta Crystallogr. Sect. F, 64, 933-935.
[Zhang 2008] Zhang, Z.; Zheng, Y. Overexpression of nicotianamine synthase (NAS) gene results in enhanced drought tolerance in perennial ryegrass (2008), Biotechnol. Biotechnol. Equip., 22, 938-941.
[Wirth 2009] Wirth, J.; Poletti, S.; Aeschlimann, B.; Yakandawala, N.; Drosse, B.; Osorio, S.; Tohge, T.; Fernie, A.R.; Guenther, D.; Gruissem, W.; Sautter, C. Rice endosperm iron biofortification by targeted and synergistic action of nicotianamine synthase and ferritin (2009), Plant Biotechnol. J., 7, 631-644.
[Usuda 2009] Usuda, K.; Wada, Y.; Ishimaru, Y.; Kobayashi, T.; Takahashi, M.; Nakanishi, H.; Nagato, Y.; Mori, S.; Nishizawa, N.K. Genetically engineered rice containing larger amounts of nicotianamine to enhance the antihypertensive effect (2009), Plant Biotechnol. J., 7, 87-95.
[Klatte 2009] Klatte, M.; Schuler, M.; Wirtz, M.; Fink-Straube, C.; Hell, R.; Bauer, P. The analysis of Arabidopsis nicotianamine synthase mutants reveals functions for nicotianamine in seed iron loading and iron deficiency responses (2009), Plant Physiol., 150, 257-271.
[Hakoyama 2009] Hakoyama, T.; Watanabe, H.; Tomita, J.; Yamamoto, A.; Sato, S.; Mori, Y.; Kouchi, H.; Suganuma, N. Nicotianamine synthase specifically expressed in root nodules of Lotus japonicus (2009), Planta, 230, 309-317.
[Dreyfus 2009] Dreyfus, C.; Lemaire, D.; Mari, S.; Pignol, D.; Arnoux, P. Crystallographic snapshots of iterative substrate translocations during nicotianamine synthesis in Archaea (2009), Proc. Natl. Acad. Sci. USA, 106, 16180-16184.
[Lee 2009] Lee, S.; Jeon, U.S.; Lee, S.J.; Kim, Y.K.; Persson, D.P.; Husted, S.; Schj?rring, J.K.; Kakei, Y.; Masuda, H.; Nishizawa, N.K.; An, G. Iron fortification of rice seeds through activation of the nicotianamine synthase gene (2009), Proc. Natl. Acad. Sci. USA, 106, 22014-22019.
[Ito 2009] Ito, S.; Inoue, H.; Kobayashi, T.; Yoshiba, M.; Mori, S.; Nishizawa, N.; Higuchi, K. Comparison of the functions of the barley nicotianamine synthase gene HvNAS1 and rice nicotianamine synthase gene OsNAS1 promoters in response to iron deficiency in transgenic tobacco (2009), Soil Sci. Plant Nutr., 55, 277-282.
[Dreyfus 2011] Dreyfus, C.; Larrouy, M.; Cavelier, F.; Martinez, J.; Pignol, D.; Arnoux, P. The crystallographic structure of thermoNicotianamine synthase with a synthetic reaction intermediate highlights the sequential processing mechanism (2011), Chem. Commun. (Camb. ), 47, 5825-5827.
[Lee 2012] Lee, S.; Kim, Y.S.; Jeon, U.S.; Kim, Y.K.; Schjoerring, J.K.; An, G. Activation of Rice nicotianamine synthase 2 (OsNAS2) enhances iron availability for biofortification (2012), Mol. Cells, 33, 269-275.
[Lee 2011] Lee, S.; Persson, D.P.; Hansen, T.H.; Husted, S.; Schjoerring, J.K.; Kim, Y.S.; Jeon, U.S.; Kim, Y.K.; Kakei, Y.; Masuda, H.; Nishizawa, N.K.; An, G. Bio-available zinc in rice seeds is increased by activation tagging of nicotianamine synthase (2011), Plant Biotechnol. J., 9, 865-873.
[Zhou 2013] Zhou, M.L.; Qi, L.P.; Pang, J.F.; Zhang, Q.; Lei, Z.; Tang, Y.X.; Zhu, X.M.; Shao, J.R.; Wu, Y.M. Nicotianamine synthase gene family as central components in heavy metal and phytohormone response in maize (2013), Funct. Integr. Genomics, 13, 229-239.
[Nozoye 2014a] Nozoye, T.; Nagasaka, S.; Bashir, K.; Takahashi, M.; Kobayashi, T.; Nakanishi, H.; Nishizawa, N.K. Nicotianamine synthase 2 localizes to the vesicles of iron-deficient rice roots, and its mutation in the YXXphi or LL motif causes the disruption of vesicle formation or movement in rice (2014), Plant J., 77, 246-260.
[Koen 2013] Koen, E.; Besson-Bard, A.; Duc, C.; Astier, J.; Gravot, A.; Richaud, P.; Lamotte, O.; Boucherez, J.; Gaymard, F.; Wendehenne, D. Arabidopsis thaliana nicotianamine synthase 4 is required for proper response to iron deficiency and to cadmium exposure (2013), Plant Sci., 209, 1-11.
[Nozoye 2014b] Nozoye, T.; Tsunoda, K.; Nagasaka, S.; Bashir, K.; Takahashi, M.; Kobayashi, T.; Nakanishi, H.; Nishizawa, N.K. Rice nicotianamine synthase localizes to particular vesicles for proper function (2014), Plant Signal. Behav., 9, e28660.
[Yang 2015] Yang, G.; Li, J.; Liu, W.; Yu, Z.; Shi, Y.; Lv, B.; Wang, B.; Han, D. Molecular cloning and characterization of MxNAS2, a gene encoding nicotianamine synthase in Malus xiaojinensis, with functions in tolerance to iron stress and misshapen flower in transgenic tobacco (2015), Sci. Hortic., 183, 77-86.
[Czajka 2018] Czajka, K.; Nkongolo, K. High level of nicotianamine synthase (NAS3) and natural resistance associated macrophage protein (NRAMP4) gene transcription induced by potassium nitrate in trembling aspen (Populus tremuloides) (2018), Am. J. Biochem. Biotechnol., 14, 183-190 .
[Escudero 2019] Escudero, V.; Abreu, I.; Del Sastre, E.; Tejada-Jimenez, M.; Larue, C.; Novoa-Aponte, L.; Castillo-Gonzalez, J.; Wen, J.; Mysore, K.S.; Abadia, J.; Argueello, J.M.; Castillo-Michel, H.; Alvarez-Fernandez, A.; Imperial, J.; Gonzalez-Guerrero, M. Nicotianamine synthase 2 is required for symbiotic nitrogen fixation in Medicago truncatula nodules (2019), Front. Plant Sci., 10, 1780 .
[Aung 2019] Aung, M.S.; Masuda, H.; Nozoye, T.; Kobayashi, T.; Jeon, J.S.; An, G.; Nishizawa, N.K. Nicotianamine synthesis by OsNAS3 is important for mitigating iron excess stress in rice (2019), Front. Plant Sci., 10, 660 .
[Du 2018] Du, X.; Wang, H.; He, J.; Zhu, B.; Guo, J.; Hou, W.; Weng, Q.; Zhang, X. Identification of nicotianamine synthase genes in Triticum monococcum and their expression under different Fe and Zn oncentrations (2018), Gene, 672, 1-7 .
[Zhao 2019] Zhao, R.; Qu, B.; Tong, Y.; Zou, C. Iron and zinc accumulation in winter wheat regulated by nicotinamine synthase responded to increasing nitrogen levels (2019), J. Plant Nutr., 42, 1624-1636 .
[Bonneau 2016] Bonneau, J.; Baumann, U.; Beasley, J.; Li, Y.; Johnson, A.A. Identification and molecular characterization of the nicotianamine synthase gene family in bread wheat (2016), Plant Biotechnol. J., 14, 2228-2239 .
[Lee 2017] Lee, D.K.; Chung, P.J.; Jeong, J.S.; Jang, G.; Bang, S.W.; Jung, H.; Kim, Y.S.; Ha, S.H.; Choi, Y.D.; Kim, J.K. The rice OsNAC6 transcription factor orchestrates multiple molecular mechanisms involving root structural adaptions and nicotianamine biosynthesis for drought tolerance (2017), Plant Biotechnol. J., 15, 754-764 .
[Nozoye 2017] Nozoye, T.; Otani, M.; Senoura, T.; Nakanishi, H.; Nishizawa, N. Overexpression of barley nicotianamine synthase 1 confers tolerance in the sweet potato to iron deficiency in calcareous soil (2017), Plant Soil, 418, 75-88 .
[Singh 2017] Singh, S.P.; Keller, B.; Gruissem, W.; Bhullar, N.K. Rice nicotinamine synthase 2 expression improves dietary iron and zinc levels in wheat (2017), Theor. Appl. Genet., 130, 283-292 .